SLC9A3R2: innate immunity interactions
Curated in InnateDB. Organism: Homo sapiens.

- ADRB2 physically associates with SLC9A3R2 (physical association). coimmunoprecipitation, epithelial cell, embryonic kidney cell line, PMID 23798571
- ADRB2 physically associates with SLC9A3R2 (physical association). far western blotting, PMID 9671706